Reaction catalysed:
- creatinine + H2O + H(+) = N-methylhydantoin + NH4(+)
Rhea reactions: creatinine + H2O + H(+) = N-methylhydantoin + NH4(+) (RHEA:12681)

This is EC 3.5.4.21, creatinine deaminase.
Class: Hydrolases (EC 3.-.-.-) > Acting on carbon-nitrogen bonds, other than peptide bonds (EC 3.5.-.-) > In cyclic amidines (EC 3.5.4.-)
